GSK3A (Homo sapiens): relations recorded in Comparative Toxicogenomics Database
Gene-to-gene relations here were derived automatically, often by joining two papers through a shared chemical. They need not mean that one gene acts on the other.

GSK3A controls expression of SNAI1 [PMID 22416070].
GSK3A has its expression controlled by INS [PMID 28628672].
GSK3A has its state changed by INS [PMID 28984034].
GSK3A is affected by (-)-epigallocatechin 3-gallate [PMID 16968065]; 2,2',4,4'-Tetrabromodiphenyl ether [PMID 31675489]; 2,3,7,8-tetrachlorodibenzodioxine [PMID 23152189]; 2,4,6-tribromophenol [PMID 31675489]; 2,4-dibromophenyl 2,4,6-tribromophenyl ether [PMID 31675489]; 3,3',5,5'-tetrabromobisphenol A [PMID 31675489]; 3-isobutyl-1-methyl-7H-xanthine [PMID 28628672]; 4-(N-nitrosomethylamino)-1-(3-pyridyl)butan-1-one [PMID 12511591]; 6-bromoindirubin-3'-oxime [PMID 28414160]; CGP 52608 [PMID 28238834]; FR900359 [PMID 37730182]; L-BMAA [PMID 25769802]; LY294002 [PMID 14750165, 16179367, 19661225, 21821001]; Lithium [PMID 17849503]; N-acetylsphingosine [PMID 21821001]; Nicotine [PMID 12511591]; Resveratrol [PMID 14750165, 17486135]; Rosiglitazone [PMID 31270305]; Selenium [PMID 19244175]; Silver [PMID 27593553]; Vitamin E [PMID 19244175]; aristolochic acid A [PMID 33212167]; bisphenol A [PMID 36232920]; bisphenol F [PMID 28628672]; bortezomib [PMID 16118318].
GSK3A is affected by cadmium atom [PMID 35301059]; cadmium dichloride [PMID 24057571, 25118938]; caffeine [PMID 35688186]; cannabidiol [PMID 30096889]; cisplatin [PMID 21821001]; coumarin [PMID 35688186]; cyclosporin A [PMID 22416070]; dexamethasone [PMID 28628672]; hexadecanoic acid [PMID 28073184]; indometacin [PMID 28628672]; lonafarnib [PMID 16118318]; metformin [PMID 26835874]; methamphetamine [PMID 31270305]; microcystin-LR [PMID 28984034, 31714646, 32073747]; organometallic compound [PMID 17210701]; paraquat [PMID 28414160, 30205152]; quercetin [PMID 16968065]; ruthenium atom [PMID 17210701]; ruthenium molecular entity [PMID 16858717, 17210701]; sodium arsenite [PMID 12529330, 17849503, 22859221, 24535192, 30528433]; sphingosine 1-phosphate [PMID 25769802]; tacrolimus hydrate [PMID 22416070]; urethane [PMID 28818685]; wortmannin [PMID 25769802].
GSK3A is in a complex with RORA.